# Dtx1 (deltex 1, E3 ubiquitin ligase)

Organism: Mus musculus
Source: TRRUST v2
Content: regulatory links found by sentence-based text mining and checked by hand

Repressed targets (1):
- Smarcc1 (SWI/SNF related BAF chromatin remodeling complex subunit C1): PMID 16341126
